# Lipase 3 (TGL3, YMR313C, UniProt P40308); also called Triacylglycerol lipase 3 (part 1 of 3)

Organism: Saccharomyces cerevisiae S288C
EC: 3.1.1.3
Location: Lipid droplet. Membrane; Multi-pass membrane protein.
General function: Involved in metabolic process
Specific function: Releases specific fatty acids from neutral lipid triacylglycerols (TAG) thereby supplying fatty acids to a general acylation process

## Reactions
TG(16:0/16:0/16:0) + water => hydron + Fatty Acid + DG(16:0/16:0/0:0)
TG(10:0/10:0/10:0) + water => hydron + Palmitic acid + DG(10:0/10:0/0:0)
TG(10:0/10:0/12:0) + water => hydron + Palmitic acid + DG(10:0/12:0/0:0)
TG(10:0/10:0/14:0) + water => hydron + Palmitic acid + DG(10:0/14:0/0:0)
TG(10:0/12:0/12:0) + water => hydron + Palmitic acid + DG(10:0/12:0/0:0)
DG(16:0/16:0/0:0) + fatty acid <=> TG(18:0/18:0/18:0) + water
TG(10:0/10:0/14:1(9Z)) + water => hydron + Palmitic acid + DG(10:0/14:1(9Z)/0:0)
TG(10:0/10:0/10:0) + water => hydron + Fatty Acid + DG(10:0/10:0/0:0)
TG(10:0/10:0/12:0) + water => hydron + Fatty Acid + DG(10:0/12:0/0:0)
TG(10:0/10:0/14:0) + water => hydron + Fatty Acid + DG(10:0/14:0/0:0)
TG(10:0/12:0/12:0) + water => hydron + Fatty Acid + DG(10:0/12:0/0:0)
TG(10:0/10:0/14:1(9Z)) + water => hydron + Fatty Acid + DG(10:0/14:1(9Z)/0:0)
TG(10:0/10:0/16:0) + water => hydron + Fatty Acid + DG(10:0/16:0/0:0)
TG(10:0/12:0/14:0) + water => hydron + Fatty Acid + DG(10:0/14:0/0:0)
TG(12:0/12:0/12:0) + water => hydron + Fatty Acid + DG(12:0/12:0/0:0)
TG(10:0/10:0/16:1(9Z)) + water => hydron + Fatty Acid + DG(10:0/16:1(9Z)/0:0)
TG(10:0/12:0/14:1(9Z)) + water => hydron + Fatty Acid + DG(10:0/14:1(9Z)/0:0)
TG(10:0/10:0/18:0) + water => hydron + Fatty Acid + DG(10:0/18:0/0:0)
TG(10:0/12:0/16:0) + water => hydron + Fatty Acid + DG(10:0/16:0/0:0)
TG(10:0/14:0/14:0) + water => hydron + Fatty Acid + DG(10:0/14:0/0:0)
TG(12:0/12:0/14:0) + water => hydron + Fatty Acid + DG(12:0/14:0/0:0)
TG(10:0/10:0/18:1(9Z)) + water => hydron + Fatty Acid + DG(10:0/18:1(9Z)/0:0)
TG(10:0/12:0/16:1(9Z)) + water => hydron + Fatty Acid + DG(10:0/16:1(9Z)/0:0)
TG(10:0/14:0/14:1(9Z)) + water => hydron + Fatty Acid + DG(10:0/14:1(9Z)/0:0)
TG(12:0/12:0/14:1(9Z)) + water => hydron + Fatty Acid + DG(12:0/14:1(9Z)/0:0)
TG(10:0/10:0/20:0) + water => hydron + Fatty Acid + DG(10:0/20:0/0:0)
TG(10:0/12:0/18:0) + water => hydron + Fatty Acid + DG(10:0/18:0/0:0)
TG(10:0/14:0/16:0) + water => hydron + Fatty Acid + DG(10:0/16:0/0:0)
TG(10:0/15:0/15:0) + water => hydron + Fatty Acid + DG(10:0/15:0/0:0)
TG(12:0/12:0/16:0) + water => hydron + Fatty Acid + DG(12:0/16:0/0:0)
TG(12:0/14:0/14:0) + water => hydron + Fatty Acid + DG(12:0/14:0/0:0)
TG(10:0/10:0/20:1(13Z)) + water => hydron + Fatty Acid + DG(10:0/20:1(13Z)/0:0)
TG(10:0/12:0/18:1(9Z)) + water => hydron + Fatty Acid + DG(10:0/18:1(9Z)/0:0)
TG(10:0/14:0/16:1(9Z)) + water => hydron + Fatty Acid + DG(10:0/16:1(9Z)/0:0)
TG(10:0/14:1(9Z)/16:0) + water => hydron + Fatty Acid + DG(10:0/16:0/0:0)
TG(10:0/15:0/15:1(9Z)) + water => hydron + Fatty Acid + DG(10:0/15:1(9Z)/0:0)
TG(12:0/12:0/16:1(9Z)) + water => hydron + Fatty Acid + DG(12:0/16:1(9Z)/0:0)
TG(12:0/14:0/14:1(9Z)) + water => hydron + Fatty Acid + DG(12:0/14:1(9Z)/0:0)
TG(10:0/14:1(9Z)/16:1(9Z)) + water => hydron + Fatty Acid + DG(10:0/16:1(9Z)/0:0)
TG(10:0/15:1(9Z)/15:1(9Z)) + water => hydron + Fatty Acid + DG(10:0/15:1(9Z)/0:0)
TG(12:0/14:1(9Z)/14:1(9Z)) + water => hydron + Fatty Acid + DG(12:0/14:1(9Z)/0:0)
TG(10:0/10:0/22:0) + water => hydron + Fatty Acid + DG(10:0/22:0/0:0)
TG(10:0/12:0/20:0) + water => hydron + Fatty Acid + DG(10:0/20:0/0:0)
TG(10:0/14:0/18:0) + water => hydron + Fatty Acid + DG(10:0/18:0/0:0)
TG(10:0/16:0/16:0) + water => hydron + Fatty Acid + DG(10:0/16:0/0:0)
TG(12:0/12:0/18:0) + water => hydron + Fatty Acid + DG(12:0/18:0/0:0)
TG(12:0/14:0/16:0) + water => hydron + Fatty Acid + DG(12:0/16:0/0:0)
TG(12:0/15:0/15:0) + water => hydron + Fatty Acid + DG(12:0/15:0/0:0)
Trimyristin + water => hydron + Fatty Acid + DG(14:0/14:0/0:0)
TG(10:0/10:0/22:1(13Z)) + water => hydron + Fatty Acid + DG(16:0/16:0/0:0)
TG(10:0/12:0/20:1(13Z)) + water => hydron + Fatty Acid + DG(10:0/20:1(13Z)/0:0)
TG(10:0/14:0/18:1(9Z)) + water => hydron + Fatty Acid + DG(10:0/18:1(9Z)/0:0)
TG(10:0/14:1(9Z)/18:0) + water => hydron + Fatty Acid + DG(10:0/18:0/0:0)
TG(10:0/16:0/16:1(9Z)) + water => hydron + Fatty Acid + DG(10:0/16:1(9Z)/0:0)
TG(12:0/12:0/18:1(9Z)) + water => hydron + Fatty Acid + DG(12:0/18:1(9Z)/0:0)
TG(12:0/14:0/16:1(9Z)) + water => hydron + Fatty Acid + DG(12:0/16:1(9Z)/0:0)
TG(12:0/14:1(9Z)/16:0) + water => hydron + Fatty Acid + DG(12:0/16:0/0:0)
TG(12:0/15:0/15:1(9Z)) + water => hydron + Fatty Acid + DG(12:0/15:1(9Z)/0:0)
TG(10:0/10:0/22:1(13Z)) + water => hydron + Fatty Acid + DG(10:0/10:0/0:0)
TG(14:0/14:0/14:1(9Z)) + water => hydron + Fatty Acid + DG(14:0/14:1(9Z)/0:0)
TG(10:0/14:1(9Z)/18:1(9Z)) + water => hydron + Fatty Acid + DG(10:0/18:1(9Z)/0:0)
TG(10:0/16:1(9Z)/16:1(9Z)) + water => hydron + Fatty Acid + DG(10:0/16:1(9Z)/0:0)
TG(12:0/14:1(9Z)/16:1(9Z)) + water => hydron + Fatty Acid + DG(12:0/16:1(9Z)/0:0)
TG(12:0/15:1(9Z)/15:1(9Z)) + water => hydron + Fatty Acid + DG(12:0/15:1(9Z)/0:0)
TG(14:0/14:1(9Z)/14:1(9Z)) + water => hydron + Fatty Acid + DG(14:0/14:1(9Z)/0:0)
TG(14:1(9Z)/14:1(9Z)/14:1(9Z)) + water => hydron + Fatty Acid + DG(14:1(9Z)/14:1(9Z)/0:0)
TG(10:0/15:0/18:0) + water => hydron + Fatty Acid + DG(10:0/18:0/0:0)
TG(12:0/15:0/16:0) + water => hydron + Fatty Acid + DG(12:0/16:0/0:0)
TG(14:0/14:0/15:0) + water => hydron + Fatty Acid + DG(14:0/15:0/0:0)
TG(10:0/10:0/23:1(9Z)) + water => hydron + Fatty Acid + DG(10:0/23:1(9Z)/0:0)
TG(10:0/15:0/18:1(9Z)) + water => hydron + Fatty Acid + DG(10:0/18:1(9Z)/0:0)
TG(10:0/15:1(9Z)/18:0) + water => hydron + Fatty Acid + DG(10:0/15:1(9Z)/0:0)
TG(12:0/15:0/16:1(9Z)) + water => hydron + Fatty Acid + DG(12:0/16:1(9Z)/0:0)
TG(12:0/15:1(9Z)/16:0) + water => hydron + Fatty Acid + DG(12:0/15:1(9Z)/0:0)
TG(14:0/14:0/15:1(9Z)) + water => hydron + Fatty Acid + DG(14:0/15:1(9Z)/0:0)
TG(14:0/14:1(9Z)/15:0) + water => hydron + Fatty Acid + DG(14:0/15:0/0:0)
TG(10:0/15:1(9Z)/18:1(9Z)) + water => hydron + Fatty Acid + DG(10:0/15:1(9Z)/0:0)
TG(12:0/15:1(9Z)/16:1(9Z)) + water => hydron + Fatty Acid + DG(12:0/15:1(9Z)/0:0)
TG(14:0/14:1(9Z)/15:1(9Z)) + water => hydron + Fatty Acid + DG(14:0/15:1(9Z)/0:0)
TG(14:1(9Z)/14:1(9Z)/15:0) + water => hydron + Fatty Acid + DG(14:1(9Z)/15:0/0:0)
TG(10:0/10:0/24:0) + water => hydron + Fatty Acid + DG(10:0/24:0/0:0)
TG(10:0/12:0/22:0) + water => hydron + Fatty Acid + DG(10:0/22:0/0:0)
TG(10:0/14:0/20:0) + water => hydron + Fatty Acid + DG(10:0/20:0/0:0)
TG(10:0/16:0/18:0) + water => hydron + Fatty Acid + DG(10:0/18:0/0:0)
TG(12:0/12:0/20:0) + water => hydron + Fatty Acid + DG(12:0/20:0/0:0)
TG(12:0/14:0/18:0) + water => hydron + Fatty Acid + DG(12:0/18:0/0:0)
TG(12:0/16:0/16:0) + water => hydron + Fatty Acid + DG(12:0/16:0/0:0)
TG(14:0/14:0/16:0) + water => hydron + Fatty Acid + DG(14:0/16:0/0:0)
TG(14:0/15:0/15:0) + water => hydron + Fatty Acid + DG(14:0/15:0/0:0)
TG(10:0/10:0/24:1(15Z)) + water => hydron + Fatty Acid + DG(10:0/10:0/0:0)
TG(10:0/12:0/22:1(13Z)) + water => hydron + Fatty Acid + DG(10:0/12:0/0:0)
TG(10:0/14:0/20:1(13Z)) + water => hydron + Fatty Acid + DG(10:0/20:1(13Z)/0:0)
TG(10:0/14:1(9Z)/20:0) + water => hydron + Fatty Acid + DG(10:0/20:0/0:0)
TG(10:0/16:0/18:1(9Z)) + water => hydron + Fatty Acid + DG(10:0/18:1(9Z)/0:0)
TG(10:0/16:1(9Z)/18:0) + water => hydron + Fatty Acid + DG(10:0/18:0/0:0)
TG(12:0/12:0/20:1(13Z)) + water => hydron + Fatty Acid + DG(12:0/20:1(13Z)/0:0)
TG(12:0/14:0/18:1(9Z)) + water => hydron + Fatty Acid + DG(12:0/18:1(9Z)/0:0)
TG(12:0/14:1(9Z)/18:0) + water => hydron + Fatty Acid + DG(12:0/18:0/0:0)
TG(12:0/16:0/16:1(9Z)) + water => hydron + Fatty Acid + DG(12:0/16:1(9Z)/0:0)
TG(14:0/14:0/16:1(9Z)) + water => hydron + Fatty Acid + DG(14:0/16:1(9Z)/0:0)
TG(14:0/14:1(9Z)/16:0) + water => hydron + Fatty Acid + DG(14:0/16:0/0:0)
TG(14:0/15:0/15:1(9Z)) + water => hydron + Fatty Acid + DG(14:0/15:1(9Z)/0:0)
TG(14:1(9Z)/15:0/15:0) + water => hydron + Fatty Acid + DG(14:1(9Z)/15:0/0:0)
TG(10:0/14:1(9Z)/20:1(13Z)) + water => hydron + Fatty Acid + DG(10:0/20:1(13Z)/0:0)
TG(10:0/16:1(9Z)/18:1(9Z)) + water => hydron + Fatty Acid + DG(10:0/18:1(9Z)/0:0)
TG(12:0/14:1(9Z)/18:1(9Z)) + water => hydron + Fatty Acid + DG(12:0/18:1(9Z)/0:0)
TG(12:0/16:1(9Z)/16:1(9Z)) + water => hydron + Fatty Acid + DG(12:0/16:1(9Z)/0:0)
TG(14:0/14:1(9Z)/16:1(9Z)) + water => hydron + Fatty Acid + DG(14:0/16:1(9Z)/0:0)
TG(14:0/15:1(9Z)/15:1(9Z)) + water => hydron + Fatty Acid + DG(14:0/15:1(9Z)/0:0)
TG(14:1(9Z)/14:1(9Z)/16:0) + water => hydron + Fatty Acid + DG(14:1(9Z)/16:0/0:0)
TG(14:1(9Z)/15:0/15:1(9Z)) + water => hydron + Fatty Acid + DG(14:1(9Z)/15:1(9Z)/0:0)
TG(10:0/10:0/25:0) + water => hydron + Fatty Acid + DG(10:0/25:0/0:0)
TG(10:0/15:0/20:0) + water => hydron + Fatty Acid + DG(10:0/20:0/0:0)
TG(12:0/15:0/18:0) + water => hydron + Fatty Acid + DG(12:0/18:0/0:0)
TG(14:0/15:0/16:0) + water => hydron + Fatty Acid + DG(14:0/16:0/0:0)
TG(15:0/15:0/15:0) + water => hydron + Fatty Acid + DG(15:0/15:0/0:0)
TG(10:0/10:0/25:1(15Z)) + water => hydron + Fatty Acid + DG(10:0/10:0/0:0)
TG(10:0/12:0/23:1(9Z)) + water => hydron + Fatty Acid + DG(10:0/23:1(9Z)/0:0)
TG(10:0/15:0/20:1(13Z)) + water => hydron + Fatty Acid + DG(10:0/20:1(13Z)/0:0)
TG(10:0/15:1(9Z)/20:0) + water => hydron + Fatty Acid + DG(10:0/15:1(9Z)/0:0)
TG(12:0/15:0/18:1(9Z)) + water => hydron + Fatty Acid + DG(12:0/18:1(9Z)/0:0)
TG(12:0/15:1(9Z)/18:0) + water => hydron + Fatty Acid + DG(12:0/15:1(9Z)/0:0)
TG(14:0/15:0/16:1(9Z)) + water => hydron + Fatty Acid + DG(14:0/16:1(9Z)/0:0)
TG(14:0/15:1(9Z)/16:0) + water => hydron + Fatty Acid + DG(14:0/15:1(9Z)/0:0)
TG(14:1(9Z)/15:0/16:0) + water => hydron + Fatty Acid + DG(14:1(9Z)/16:0/0:0)
TG(15:0/15:0/15:1(9Z)) + water => hydron + Fatty Acid + DG(15:0/15:1(9Z)/0:0)
TG(10:0/15:1(9Z)/20:1(13Z)) + water => hydron + Fatty Acid + DG(10:0/15:1(9Z)/0:0)
TG(12:0/15:1(9Z)/18:1(9Z)) + water => hydron + Fatty Acid + DG(12:0/15:1(9Z)/0:0)
TG(14:0/15:1(9Z)/16:1(9Z)) + water => hydron + Fatty Acid + DG(14:0/15:1(9Z)/0:0)
TG(14:1(9Z)/15:0/16:1(9Z)) + water => hydron + Fatty Acid + DG(14:1(9Z)/16:1(9Z)/0:0)
TG(14:1(9Z)/15:1(9Z)/16:0) + water => hydron + Fatty Acid + DG(14:1(9Z)/15:1(9Z)/0:0)
TG(15:0/15:1(9Z)/15:1(9Z)) + water => hydron + Fatty Acid + DG(15:0/15:1(9Z)/0:0)
TG(14:1(9Z)/15:1(9Z)/16:1(9Z)) + water => hydron + Fatty Acid + DG(14:1(9Z)/15:1(9Z)/0:0)
TG(15:1(9Z)/15:1(9Z)/15:1(9Z)) + water => hydron + Fatty Acid + DG(15:1(9Z)/15:1(9Z)/0:0)
TG(10:0/10:0/26:0) + water => hydron + Fatty Acid + DG(10:0/26:0/0:0)
TG(10:0/12:0/24:0) + water => hydron + Fatty Acid + DG(10:0/24:0/0:0)
TG(10:0/14:0/22:0) + water => hydron + Fatty Acid + DG(10:0/22:0/0:0)
TG(10:0/16:0/20:0) + water => hydron + Fatty Acid + DG(10:0/20:0/0:0)
TG(10:0/18:0/18:0) + water => hydron + Fatty Acid + DG(10:0/18:0/0:0)
TG(12:0/12:0/22:0) + water => hydron + Fatty Acid + DG(12:0/22:0/0:0)
TG(12:0/14:0/20:0) + water => hydron + Fatty Acid + DG(12:0/20:0/0:0)
TG(12:0/16:0/18:0) + water => hydron + Fatty Acid + DG(12:0/18:0/0:0)
TG(14:0/14:0/18:0) + water => hydron + Fatty Acid + DG(14:0/18:0/0:0)
TG(14:0/16:0/16:0) + water => hydron + Fatty Acid + DG(14:0/16:0/0:0)
TG(15:0/15:0/16:0) + water => hydron + Fatty Acid + DG(15:0/16:0/0:0)
TG(10:0/10:0/26:1(5Z)) + water => hydron + Fatty Acid + DG(10:0/10:0/0:0)
TG(10:0/12:0/24:1(15Z)) + water => hydron + Fatty Acid + DG(10:0/12:0/0:0)
TG(10:0/14:0/22:1(13Z)) + water => hydron + Fatty Acid + DG(10:0/14:0/0:0)
TG(10:0/14:1(9Z)/22:0) + water => hydron + Fatty Acid + DG(10:0/22:0/0:0)
TG(10:0/16:0/20:1(13Z)) + water => hydron + Fatty Acid + DG(10:0/20:1(13Z)/0:0)
TG(10:0/16:1(9Z)/20:0) + water => hydron + Fatty Acid + DG(10:0/20:0/0:0)
TG(10:0/18:0/18:1(9Z)) + water => hydron + Fatty Acid + DG(10:0/18:1(9Z)/0:0)
TG(12:0/12:0/22:1(13Z)) + water => hydron + Fatty Acid + DG(12:0/12:0/0:0)
TG(12:0/14:0/20:1(13Z)) + water => hydron + Fatty Acid + DG(12:0/20:1(13Z)/0:0)
TG(12:0/14:1(9Z)/20:0) + water => hydron + Fatty Acid + DG(12:0/20:0/0:0)
TG(12:0/16:0/18:1(9Z)) + water => hydron + Fatty Acid + DG(12:0/18:1(9Z)/0:0)
TG(12:0/16:1(9Z)/18:0) + water => hydron + Fatty Acid + DG(12:0/18:0/0:0)
TG(14:0/14:0/18:1(9Z)) + water => hydron + Fatty Acid + DG(14:0/18:1(9Z)/0:0)
TG(14:0/14:1(9Z)/18:0) + water => hydron + Fatty Acid + DG(14:0/18:0/0:0)
TG(14:0/16:0/16:1(9Z)) + water => hydron + Fatty Acid + DG(14:0/16:1(9Z)/0:0)
TG(14:1(9Z)/16:0/16:0) + water => hydron + Fatty Acid + DG(14:1(9Z)/16:0/0:0)
TG(15:0/15:0/16:1(9Z)) + water => hydron + Fatty Acid + DG(15:0/16:1(9Z)/0:0)
TG(15:0/15:1(9Z)/16:0) + water => hydron + Fatty Acid + DG(15:0/15:1(9Z)/0:0)
TG(10:0/14:1(9Z)/22:1(13Z)) + water => hydron + Fatty Acid + DG(10:0/14:1(9Z)/0:0)
TG(10:0/16:1(9Z)/20:1(13Z)) + water => hydron + Fatty Acid + DG(10:0/20:1(13Z)/0:0)
TG(10:0/18:1(9Z)/18:1(9Z)) + water => hydron + Fatty Acid + DG(10:0/18:1(9Z)/0:0)
TG(12:0/14:1(9Z)/20:1(13Z)) + water => hydron + Fatty Acid + DG(12:0/20:1(13Z)/0:0)
TG(12:0/16:1(9Z)/18:1(9Z)) + water => hydron + Fatty Acid + DG(12:0/18:1(9Z)/0:0)
TG(14:0/14:1(9Z)/18:1(9Z)) + water => hydron + Fatty Acid + DG(14:0/18:1(9Z)/0:0)
TG(14:0/16:1(9Z)/16:1(9Z)) + water => hydron + Fatty Acid + DG(14:0/16:1(9Z)/0:0)
TG(14:1(9Z)/14:1(9Z)/18:0) + water => hydron + Fatty Acid + DG(14:1(9Z)/18:0/0:0)
TG(14:1(9Z)/16:0/16:1(9Z)) + water => hydron + Fatty Acid + DG(14:1(9Z)/16:1(9Z)/0:0)
TG(15:0/15:1(9Z)/16:1(9Z)) + water => hydron + Fatty Acid + DG(15:0/15:1(9Z)/0:0)
TG(15:1(9Z)/15:1(9Z)/16:0) + water => hydron + Fatty Acid + DG(15:1(9Z)/15:1(9Z)/0:0)
TG(10:0/10:0/27:0) + water => hydron + Fatty Acid + DG(10:0/10:0/0:0)
TG(10:0/12:0/25:0) + water => hydron + Fatty Acid + DG(10:0/25:0/0:0)
TG(10:0/15:0/22:0) + water => hydron + Fatty Acid + DG(10:0/22:0/0:0)
TG(12:0/15:0/20:0) + water => hydron + Fatty Acid + DG(12:0/20:0/0:0)
TG(14:0/15:0/18:0) + water => hydron + Fatty Acid + DG(14:0/18:0/0:0)
TG(15:0/16:0/16:0) + water => hydron + Fatty Acid + DG(15:0/16:0/0:0)
TG(10:0/10:0/28:0) + water => hydron + Fatty Acid + DG(10:0/28:0/0:0)
TG(10:0/12:0/26:0) + water => hydron + Fatty Acid + DG(10:0/26:0/0:0)
TG(10:0/14:0/24:0) + water => hydron + Fatty Acid + DG(10:0/24:0/0:0)
TG(10:0/16:0/22:0) + water => hydron + Fatty Acid + DG(10:0/22:0/0:0)
TG(10:0/18:0/20:0) + water => hydron + Fatty Acid + DG(10:0/20:0/0:0)
TG(12:0/12:0/24:0) + water => hydron + Fatty Acid + DG(12:0/24:0/0:0)
TG(12:0/14:0/22:0) + water => hydron + Fatty Acid + DG(12:0/22:0/0:0)
TG(12:0/16:0/20:0) + water => hydron + Fatty Acid + DG(12:0/20:0/0:0)
TG(12:0/18:0/18:0) + water => hydron + Fatty Acid + DG(12:0/18:0/0:0)
TG(14:0/14:0/20:0) + water => hydron + Fatty Acid + DG(14:0/20:0/0:0)
TG(14:0/16:0/18:0) + water => hydron + Fatty Acid + DG(14:0/18:0/0:0)
TG(15:0/15:0/18:0) + water => hydron + Fatty Acid + DG(15:0/18:0/0:0)
TG(10:0/10:0/29:0) + water => hydron + Fatty Acid + DG(10:0/10:0/0:0)
TG(10:0/12:0/27:0) + water => hydron + Fatty Acid + DG(10:0/12:0/0:0)
TG(10:0/14:0/25:0) + water => hydron + Fatty Acid + DG(10:0/25:0/0:0)
TG(10:0/15:0/24:0) + water => hydron + Fatty Acid + DG(10:0/24:0/0:0)
TG(12:0/12:0/25:0) + water => hydron + Fatty Acid + DG(12:0/12:0/0:0)
TG(12:0/15:0/22:0) + water => hydron + Fatty Acid + DG(12:0/22:0/0:0)
TG(14:0/15:0/20:0) + water => hydron + Fatty Acid + DG(14:0/20:0/0:0)
TG(15:0/16:0/18:0) + water => hydron + Fatty Acid + DG(15:0/18:0/0:0)
TG(10:0/10:0/30:0) + water => hydron + Fatty Acid + DG(10:0/30:0/0:0)
TG(10:0/12:0/28:0) + water => hydron + Fatty Acid + DG(10:0/28:0/0:0)
TG(10:0/14:0/26:0) + water => hydron + Fatty Acid + DG(10:0/26:0/0:0)
TG(10:0/15:0/25:0) + water => hydron + Fatty Acid + DG(10:0/25:0/0:0)
TG(10:0/16:0/24:0) + water => hydron + Fatty Acid + DG(10:0/24:0/0:0)
TG(10:0/18:0/22:0) + water => hydron + Fatty Acid + DG(10:0/22:0/0:0)
TG(10:0/20:0/20:0) + water => hydron + Fatty Acid + DG(10:0/20:0/0:0)
TG(12:0/12:0/26:0) + water => hydron + Fatty Acid + DG(12:0/26:0/0:0)
TG(12:0/14:0/24:0) + water => hydron + Fatty Acid + DG(12:0/24:0/0:0)
TG(12:0/16:0/22:0) + water => hydron + Fatty Acid + DG(12:0/22:0/0:0)
TG(12:0/18:0/20:0) + water => hydron + Fatty Acid + DG(12:0/20:0/0:0)
TG(14:0/14:0/22:0) + water => hydron + Fatty Acid + DG(14:0/22:0/0:0)
TG(14:0/16:0/20:0) + water => hydron + Fatty Acid + DG(14:0/20:0/0:0)
TG(14:0/18:0/18:0) + water => hydron + Fatty Acid + DG(14:0/18:0/0:0)
TG(15:0/15:0/20:0) + water => hydron + Fatty Acid + DG(15:0/20:0/0:0)
TG(16:0/16:0/18:0) + water => hydron + Fatty Acid + DG(16:0/18:0/0:0)
TG(10:0/12:0/29:0) + water => hydron + Fatty Acid + DG(10:0/12:0/0:0)
TG(10:0/14:0/27:0) + water => hydron + Fatty Acid + DG(10:0/14:0/0:0)
TG(10:0/15:0/26:0) + water => hydron + Fatty Acid + DG(10:0/26:0/0:0)
TG(10:0/16:0/25:0) + water => hydron + Fatty Acid + DG(10:0/25:0/0:0)
TG(12:0/12:0/27:0) + water => hydron + Fatty Acid + DG(12:0/12:0/0:0)
TG(12:0/14:0/25:0) + water => hydron + Fatty Acid + DG(12:0/14:0/0:0)
TG(12:0/15:0/24:0) + water => hydron + Fatty Acid + DG(12:0/24:0/0:0)
TG(14:0/15:0/22:0) + water => hydron + Fatty Acid + DG(14:0/22:0/0:0)
TG(15:0/16:0/20:0) + water => hydron + Fatty Acid + DG(15:0/20:0/0:0)
TG(15:0/18:0/18:0) + water => hydron + Fatty Acid + DG(15:0/18:0/0:0)
TG(10:0/12:0/30:0) + water => hydron + Fatty Acid + DG(10:0/30:0/0:0)
TG(10:0/14:0/28:0) + water => hydron + Fatty Acid + DG(10:0/28:0/0:0)
TG(10:0/15:0/27:0) + water => hydron + Fatty Acid + DG(10:0/15:0/0:0)
TG(10:0/16:0/26:0) + water => hydron + Fatty Acid + DG(10:0/26:0/0:0)
TG(10:0/18:0/24:0) + water => hydron + Fatty Acid + DG(10:0/24:0/0:0)
TG(10:0/20:0/22:0) + water => hydron + Fatty Acid + DG(10:0/22:0/0:0)
TG(12:0/12:0/28:0) + water => hydron + Fatty Acid + DG(12:0/28:0/0:0)
TG(12:0/14:0/26:0) + water => hydron + Fatty Acid + DG(12:0/26:0/0:0)
TG(12:0/15:0/25:0) + water => hydron + Fatty Acid + DG(12:0/15:0/0:0)
TG(12:0/16:0/24:0) + water => hydron + Fatty Acid + DG(12:0/24:0/0:0)
TG(12:0/18:0/22:0) + water => hydron + Fatty Acid + DG(12:0/22:0/0:0)
TG(12:0/20:0/20:0) + water => hydron + Fatty Acid + DG(12:0/20:0/0:0)
TG(14:0/14:0/24:0) + water => hydron + Fatty Acid + DG(14:0/24:0/0:0)
TG(14:0/16:0/22:0) + water => hydron + Fatty Acid + DG(14:0/22:0/0:0)
TG(14:0/18:0/20:0) + water => hydron + Fatty Acid + DG(14:0/20:0/0:0)
TG(15:0/15:0/22:0) + water => hydron + Fatty Acid + DG(15:0/22:0/0:0)
TG(16:0/16:0/20:0) + water => hydron + Fatty Acid + DG(16:0/20:0/0:0)
TG(16:0/18:0/18:0) + water => hydron + Fatty Acid + DG(16:0/18:0/0:0)
TG(10:0/14:0/29:0) + water => hydron + Fatty Acid + DG(10:0/14:0/0:0)
TG(10:0/15:0/28:0) + water => hydron + Fatty Acid + DG(10:0/28:0/0:0)
TG(10:0/16:0/27:0) + water => hydron + Fatty Acid + DG(10:0/16:0/0:0)